MNXR131741: exo-alpha-sialidase

Reaction: Sialyl-alpha-(2,3)-lactose (MNXM162867) + H2O (WATER) = 2-deoxy-2,3-dehydro-N-acetylneuraminate (MNXM34985) + beta-lactose (MNXM734837)
Not balanced or not checked.
Compounds:
- Sialyl-alpha-(2,3)-lactose (MNXM162867; sabiorkM:28304)
- H2O (WATER; mnx:WATER), H2O, charge 0, SMILES [H]O[H]
- 2-deoxy-2,3-dehydro-N-acetylneuraminate (MNXM34985; chebi:229229), C11H16NO8, charge -1, SMILES CC(=O)N[C@H]1[C@H]([C@H](O)[C@H](O)CO)OC(C(=O)[O-])=C[C@@H]1O
- beta-lactose (MNXM734837; chebi:36218), C12H22O11, charge 0, SMILES OC[C@H]1O[C@@H](O[C@H]2[C@H](O)[C@@H](O)[C@H](O)O[C@@H]2CO)[C@H](O)[C@@H](O)[C@H]1O
EC numbers: 3.2.1.18 (exo-alpha-sialidase)

The same reaction in each source database:
- SABIO-RK 13089: H2O + Sialyl-alpha-(2,3)-lactose = Lactose + 2-Deoxy-2,3-dehydro-N-acetylneuraminic acid
